transcriptional regulator MvaT, P16 subunit (mvaT, PA4315)

Organism: Pseudomonas aeruginosa PAO1
Location: Cytoplasmic
General function: regulation of transcription, DNA-templated, regulation of L-arginine import, negative regulation of secondary metabolite biosynthetic process, negative regulation of single-species biofilm formation on inanimate substrate
Specific function: transcription regulatory region DNA binding

Gene Ontology
Function: transcription regulatory region DNA binding
Process: regulation of transcription, DNA-templated; regulation of L-arginine import; negative regulation of secondary metabolite biosynthetic process; negative regulation of single-species biofilm formation on inanimate substrate